A human network variation map (an asterisk marks a variant)

Members
- Translation initiation (N01317): 40S == mRNA == 60S
- SARS-CoV-2 nsp1 to translation initiation (N01318): nsp1 -| 40S

The map described above: Translation (viruses)
KEGG network variation map nt06141, Homo sapiens
Category: Viral and bacterial infections
